Relations of Homo sapiens CCDC97 in Comparative Toxicogenomics Database, through Pathway Commons

CCDC97 is affected by FR900359 [PMID 37730182]; N(alpha)-methyl-L-tryptophan [PMID 31054353]; Resveratrol [PMID 23557933]; benzo[a]pyrene [PMID 27901495]; cadmium atom [PMID 24376830, 35301059]; copper(II) sulfate [PMID 19549813]; dicrotophos [PMID 28302478]; doxorubicin [PMID 29803840]; lead(0) [PMID 28903495]; methyl methanesulfonate [PMID 23649840]; valproic acid [PMID 17292431, 25979313].